Reaction: Deoxycholic acid-24glucuronide, CDA-24G (MNXM1092800) + UDP (MNXM1102128) = UDP-alpha-D-glucuronate (MNXM1104890) + deoxycholate (MNXM738432)
Not balanced or not checked.
Compounds:
- Deoxycholic acid-24glucuronide, CDA-24G (MNXM1092800; biggM:dca24g)
- UDP (MNXM1102128; chebi:58223), C9H11N2O12P2, charge -3, SMILES O=C1C=CN([C@@H]2O[C@H](COP(=O)([O-])OP(=O)([O-])[O-])[C@@H](O)[C@H]2O)C(=O)N1
- UDP-alpha-D-glucuronate (MNXM1104890; chebi:58052), C15H19N2O18P2, charge -3, SMILES O=C1C=CN([C@@H]2O[C@H](COP(=O)([O-])OP(=O)([O-])O[C@H]3O[C@H](C(=O)[O-])[C@@H](O)[C@H](O)[C@H]3O)[C@@H](O)[C@H]2O)C(=O)N1
- deoxycholate (MNXM738432; chebi:23614), C24H39O4, charge -1, SMILES C[C@H](CCC(=O)[O-])[C@H]1CC[C@H]2[C@@H]3CC[C@@H]4C[C@H](O)CC[C@]4(C)[C@H]3C[C@H](O)[C@]12C

The same reaction in each source database:
- BiGG: UDP C9H11N2O12P2 + Deoxycholic acid-24glucuronide, CDA-24G = UDP-D-glucuronate + Deoxycholate

Names: UDP-Glucuronosyltransferase (UGT) cytosolic (deoxycholic acid); UDP-Glucuronosyltransferase (UGT) ER (deoxycholic acid)

Source identifiers: BiGG DCA24GSc, BiGG DCA24GSr
MetaNetX MNXR155680
